TBX21: innate immunity interactions
Curated in InnateDB. Organism: Homo sapiens.

- TBX21 (T-bet) physically associates with the BATF gene (physical association; BATF DNA). chromatin immunoprecipitation assay, T-helper 1 cell, peripheral blood, PMID 23232398
- TBX21 (T-bet) physically associates with the BCL6 gene (physical association; BCL6 DNA). chromatin immunoprecipitation assay, T-helper 1 cell, peripheral blood, PMID 23232398
- TBX21 (T-bet) physically associates with the CCR1 gene (physical association). chromatin immunoprecipitation assay, T-helper 1 cell, peripheral blood, PMID 23232398
- TBX21 (T-bet) physically associates with the CCR2 gene (physical association). chromatin immunoprecipitation assay, T-helper 1 cell, peripheral blood, PMID 23232398
- TBX21 (T-bet) physically associates with the CCR3 gene (physical association). chromatin immunoprecipitation assay, T-helper 1 cell, peripheral blood, PMID 23232398
- TBX21 (T-bet) physically associates with the CCR5 gene (physical association). chromatin immunoprecipitation assay, T-helper 1 cell, peripheral blood, PMID 23232398
- TBX21 (T-bet) physically associates with the CCR9 gene (physical association; CCR9 DNA). chromatin immunoprecipitation assay, T-helper 1 cell, peripheral blood, PMID 23232398
- TBX21 (T-bet) physically associates with the CCRL2 gene (physical association; CCRL2 DNA). chromatin immunoprecipitation assay, T-helper 1 cell, peripheral blood, PMID 23232398
- TBX21 (T-bet) physically associates with the CXCR3 gene (physical association; CXCR3 DNA). chromatin immunoprecipitation assay, T-helper 1 cell, peripheral blood, PMID 23232398
- TBX21 (T-bet) physically associates with the CXCR6 gene (physical association; CXCR6 DNA). chromatin immunoprecipitation assay, T-helper 1 cell, peripheral blood, PMID 23232398
- TBX21 (T-bet) physically associates with the ETS1 gene (physical association; ETS1 DNA). chromatin immunoprecipitation assay, T-helper 1 cell, peripheral blood, PMID 23232398
- TBX21 (T-bet) physically associates with the GFI1 gene (physical association; GFI1 DNA). chromatin immunoprecipitation assay, T-helper 1 cell, peripheral blood, PMID 23232398
- TBX21 (T-bet) physically associates with the HOPX gene (physical association; GFI1 DNA). chromatin immunoprecipitation assay, T-helper 1 cell, peripheral blood, PMID 23232398
- TBX21 (T-bet) physically associates with the IKZF1 gene (physical association; IKZF1 DNA). chromatin immunoprecipitation assay, T-helper 1 cell, peripheral blood, PMID 23232398
- TBX21 (T-bet) physically associates with the IL13 locus (physical association; IL13 DNA). chromatin immunoprecipitation assay, T-helper 1 cell, peripheral blood, PMID 23232398
- TBX21 (T-bet) physically associates with the IL18R1 gene (physical association). chromatin immunoprecipitation assay, T-helper 1 cell, peripheral blood, PMID 23232398
- TBX21 (T-bet) physically associates with the IL18RAP gene (physical association). chromatin immunoprecipitation assay, T-helper 1 cell, peripheral blood, PMID 23232398
- TBX21 (T-bet) physically associates with the IL1R1 gene (physical association; IL1R1 DNA). chromatin immunoprecipitation assay, T-helper 1 cell, peripheral blood, PMID 23232398
- TBX21 (T-bet) physically associates with the IL1RL1 gene (physical association; IL1RL1 DNA). chromatin immunoprecipitation assay, T-helper 1 cell, peripheral blood, PMID 23232398
- TBX21 (T-bet) physically associates with the IL1RL2 gene (physical association). chromatin immunoprecipitation assay, T-helper 1 cell, peripheral blood, PMID 23232398
- TBX21 (T-bet) physically associates with the IL2RA gene (physical association; IL2RA DNA). chromatin immunoprecipitation assay, T-helper 1 cell, peripheral blood, PMID 23232398
- TBX21 (T-bet) physically associates with the IL4R gene (physical association; IL4R DNA). chromatin immunoprecipitation assay, T-helper 1 cell, peripheral blood, PMID 23232398
- TBX21 (T-bet) physically associates with the IRF1 gene (physical association). chromatin immunoprecipitation assay, T-helper 1 cell, peripheral blood, PMID 23232398
- TBX21 (T-bet) physically associates with the MAF gene (physical association; MAF DNA). chromatin immunoprecipitation assay, T-helper 1 cell, peripheral blood, PMID 23232398
- TBX21 (T-bet) physically associates with the NFATC2 gene (physical association). chromatin immunoprecipitation assay, T-helper 1 cell, peripheral blood, PMID 23232398
- TBX21 (T-bet) physically associates with the PRDM1 gene (physical association; PRDM1 DNA). chromatin immunoprecipitation assay, T-helper 1 cell, peripheral blood, PMID 23232398
- TBX21 (T-bet) physically associates with the RBPJ gene (physical association; RBPJ DNA). chromatin immunoprecipitation assay, T-helper 1 cell, peripheral blood, PMID 23232398
- TBX21 (T-bet) physically associates with the RUNX1 gene (physical association; RUNX1 DNA). chromatin immunoprecipitation assay, T-helper 1 cell, peripheral blood, PMID 23232398
- TBX21 (T-bet) physically associates with the RUNX3 gene (physical association; RUNX3 DNA). chromatin immunoprecipitation assay, T-helper 1 cell, peripheral blood, PMID 23232398
- TBX21 (T-bet) physically associates with the STAT1 gene (physical association). chromatin immunoprecipitation assay, T-helper 1 cell, peripheral blood, PMID 23232398
- TBX21 (T-bet) physically associates with the STAT4 gene (physical association; STAT4 DNA). chromatin immunoprecipitation assay, T-helper 1 cell, peripheral blood, PMID 23232398
- TBX21 (T-bet) physically associates with the STAT5 gene (physical association). chromatin immunoprecipitation assay, T-helper 1 cell, peripheral blood, PMID 23232398
- TBX21 (T-bet) physically associates with the XCR1 gene (physical association; XCR1 DNA). chromatin immunoprecipitation assay, T-helper 1 cell, peripheral blood, PMID 23232398